2,4'-bisphenol F
Homo sapiens, Comparative Toxicogenomics Database, MeSH C047971

2,4'-bisphenol F results in increased activity of protein:
- ESR1, NFE2L2, NFKB1 (PMID 36534918)

Effects on cell and tissue processes:
- 2,4'-bisphenol F results in increased negative regulation of cell population proliferation, in MCF-7 Cells (PMID 36534918)
